# disintegrin and metalloproteinase domain-containing protein 28
KEGG ortholog K08614
Symbol: ADAM28
EC: 3.4.24.-

## Functional classification
- KEGG Orthology (KO) > Brite Hierarchies > Protein families: metabolism > Peptidases and inhibitors
- Peptidases and inhibitors > Metallo peptidases > Family M12: astacin/adamalysin family

## Genes in model organisms
- Homo sapiens (human): ADAM28
- Mus musculus (house mouse): Adam28
- Rattus norvegicus (rat): Adam28

## References
- Klein T and Bischoff R. Active metalloproteases of the A Disintegrin and Metalloprotease (ADAM) family: biological function and structure. J Proteome Res 10:17-33 (2011) doi:10.1021/pr100556z
- Huang KF et al. Characterization of multiple metalloproteinases with fibrinogenolytic activity from the venom of Taiwan habu (Trimeresurus mucrosquamatus): protein microsequencing coupled with cDNA sequence analysis. Biochem Biophys Res Commun 216:223-33 (1995) PMID:7488093
